Nicotinamide Mononucleotide
Macaca mulatta, Comparative Toxicogenomics Database, MeSH D009537

Interactions in context:
- Nicotinamide Mononucleotide inhibits the reaction [MIR34A mRNA inhibits the reaction [NAMPT protein results in increased chemical synthesis of NAD]] (PMID 23834033)
